Pathway: gluconeogenesis
Organism: Anaeromyxobacter dehalogenans (strain ATCC BAA-258 / DSM 21875 / 2CP-1)

Class: Carbohydrate biosynthesis

Member: Phosphoenolpyruvate carboxykinase [GTP], gene pckG (A2cp1_3817), UniProt B8J7G1, EC 4.1.1.32
  oxaloacetate + GTP = phosphoenolpyruvate + GDP + CO2 [RHEA:10388]
  Cofactors: Mn(2+)
  Location: Cytoplasm
  Evidence for the pathway: by sequence model
Member: Glucose-6-phosphate isomerase, gene pgi (A2cp1_3272), UniProt B8JGW9, EC 5.3.1.9
  alpha-D-glucose 6-phosphate = beta-D-fructose 6-phosphate [RHEA:11816]
  Location: Cytoplasm
  Evidence for the pathway: by sequence model
